Signaling by NTRK2 (TRKB)

Organism: Homo sapiens
Source: Reactome R-HSA-9006115; GO: neurotrophin TRK receptor signaling pathway (GO:0048011)

Part of: Signaling by NTRKs
Child pathways:
- Activated NTRK2 signals through FYN
- BDNF activates NTRK2 (TRKB) signaling
- Activated NTRK2 signals through RAS
- Activated NTRK2 signals through FRS2 and FRS3
- Activated NTRK2 signals through CDK5
- Activated NTRK2 signals through PI3K
- NTF4 activates NTRK2 (TRKB) signaling
- NTF3 activates NTRK2 (TRKB) signaling
- Activated NTRK2 signals through PLCG1

NTRK2 (TRKB) belongs to the family of neurotrophin tyrosine kinase receptors, also known as NTRKs or TRKs. Besides NTRK2, the family includes NTRK1 (TRKA) and NTRK3 (TRKC). Similar to other receptor tyrosine kinases (RTKs), NTRK2 is activated by ligand binding to its extracellular domain. Ligand binding induces receptor dimerization, followed by trans-autophosphorylation of dimerized receptors on conserved tyrosine residues in the cytoplasmic region. Phosphorylated tyrosines in the intracellular domain of the receptor serve as docking sites for adapter proteins, triggering downstream signaling cascaded. Brain-derived neurotrophic factor (BDNF) and neurotrophin-4 (NTF4, also known as NT-4) are two high affinity ligands for NTRK2. Neurotrophin-3 (NTF3, also known as NT-3), a high affinity ligand for NTRK3, binds to NTRK2 with low affinity and it is not clear if it the low level of activation of NTRK2 by NTF3 plays a physiologically relevant role. Nerve growth factor (NGF), a high affinity ligand for NTRK1, does not interact with NTRK2. NTRK2 activation triggers downstream RAS, PI3K, and PLCgamma signaling cascades, thought to be involved in neuronal development in both the peripheral (PNS) and central nervous system (CNS). In addition, NTRK2 plays an important, but poorly elucidated, role in long-term potentiation (LTP) and learning (reviewed by Minichiello 2009). NTRK2 may modify neuronal excitability and synaptic transmission by directly phosphorylating voltage gated channels (Rogalski et al. 2000).
It was recently demonstrated that the protein tyrosine phosphatase PTPN12 negatively regulates NTRK2 signaling and neurite outgrowth. In the presence of PTPN12, NTRK2 phosphorylation at tyrosine Y816 decreases. It has not yet been demonstrated that PTPN12 acts directly to dephosphorylate Y816 (and possibly other phosphotyrosines) of NTRK2 (Ambjorn et al. 2013).
Binding of SH2D1A (SAP) to NTRK2 attenuates NTRK2 trans autophosphorylation and downstream signaling through an unknown mechanism (Lo et al. 2005).
Little is known about downregulation of NTRK2 (TRKB) receptor via ubiquitin dependent pathways (Sanchez Sanchez and Arevalo 2017). CBL, a ubiquitin ligase involved in degradation of many receptor tyrosine kinases, was shown to ubiquitinate and, unexpectedly, increase stability of NTRK2 (Pandya et al. 2014). NTRK2 undergoes ubiquitination by the TRAF6 E3 ubiquitin ligase complex. While ubiquitination by the TRAF6 complex negatively regulates NTRK2 induced AKT activation, the effect of TRAF6 mediated ubiquitination on NTRK2 protein levels has not been examined (Jadhav et al. 2008).
Downregulation of the TRKB receptor may depend on the activating ligand, with BDNF inducing more rapid ubiquitination and degradation compared to NTF4 (NT 4). NTRK2 undergoes both lysosome dependent and proteasome dependent degradation upon stimulation by BDNF, while stimulation by NTF4 may protect NTRK2 from the lysosome degradation route (Proenca et al. 2016).
Evidence (PubMed): 28335430, 16223723, 23785422, 24845182, 27216821, 18457658, 19927149, 10833508

Members (sub-pathways included) (25): BDNF, CDK5, CDK5R1, DOCK3, FRS2, FRS3, FYN, GAB1, GRB2, GRIN2B, HRAS, KRAS, NRAS, NTF3, NTF4, NTRK2, PIK3CA, PIK3R1, PLCG1, PTPN11, RAC1, SHC1, SOS1, SRC, TIAM1